Glucosylceramide + UDP-D-galactose <=> Lactosylceramide + UDP
KEGG reaction R06276

[Equation]
Glucosylceramide + UDP-D-galactose <=> Lactosylceramide + UDP

[Enzymes]
* glucosylceramide beta-1,4-galactosyltransferase (EC 2.4.1.274)

[Orthologs]
* beta-1,4-galactosyltransferase 6 (B4GALT6, K07553): human B4GALT6

[Comment]
* Same as: R03354
